Signed pathway graph from NCI-PID. Organism: Homo sapiens.

- IQGAP1 activates or gives rise to (+) Ca2+; CTNNA1; E-cadherin/beta catenin/IQGAP1
- E-cadherin/Ca2+/beta catenin/alpha catenin activates or gives rise to (+) Ca2+; CTNNA1; E-cadherin/beta catenin/IQGAP1
- PI-3-4-5-P3 activates or gives rise to (+) WAVE1/Sra1/Nap1/HSPC300/ABI2; WAVE2/Nap1/Sra1/AbI1/HSPC300
- RACGAP1 activates or gives rise to (+) STAT5A (dimer); STAT3 (dimer)
- ARHGDIA is released or formed from RHOGDI/RAC1/GDP
- BAIAP2 activates or gives rise to (+) WAVE2/Nap1/Sra1/AbI1/HSPC300
- MKK3-MKK6 activates or gives rise to (+) MKK3-MKK6-active
- PAK1 is released or formed from PAK1, PAK1 (dimer)
- PAK1 activates or gives rise to (+) MKK3-MKK6-active; MAPK9; p47 Phox/p67 Phox; WAVE2/Nap1/Sra1/AbI1/HSPC300; MAP3K11; STAT5A (dimer); PIP5K1B; ARHGAP5; PIP5K1C; WAVE1/Sra1/Nap1/HSPC300/ABI2; PAK2; PIP5K1A; STAT3 (dimer); IQGAP3; PLCB2; LIMK1
- PAK1 promotes (+) positive regulation of NF-kappaB transcription factor activity (process); lamellipodium assembly (process)
- LIMK1 activates or gives rise to (+) CFL1
- CFL1 suppresses (-) actin filament depolymerization (process)
- RAC1/GTP/NOX1/NOXA1/NOXO1 is a complex of PAK1, NOX1/NOXA1/NOXO1
- RAC1/GTP/NOX1/NOXA1/NOXO1 promotes (+) positive regulation of NAD(P)H oxidase activity (process)
- IQGAP3 promotes (+) neuron projection development (process)
- PIP5K1A promotes (+) actin filament polymerization (process)
- RAC1/GTP/IQGAP1 is a complex of IQGAP1, PAK1
- RAC1/GTP/IQGAP1 inhibits (-) E-cadherin/beta catenin/IQGAP1
- WAVE1/Sra1/Nap1/HSPC300/ABI2 activates or gives rise to (+) Arp2/3 complex
- MAP3K11 activates or gives rise to (+) MEKK1
- MEKK1 activates or gives rise to (+) MAP2K7; MAP2K4
- RAC1/GDP is a complex of PAK1, RHOGDI/RAC1/GDP
- WAVE2/Nap1/Sra1/AbI1/HSPC300 activates or gives rise to (+) Arp2/3 complex
- Arp2/3 complex promotes (+) lamellipodium assembly (process)
- p47 Phox/p67 Phox activates or gives rise to (+) p47 Phox/p67 Phox
- MKK3-MKK6-active activates or gives rise to (+) MAPK14
- MAPK14 promotes (+) regulation of cell cycle (process)
- Wnt receptor activity activates or gives rise to (+) MAPK9
- cellular response to amino acid starvation activates or gives rise to (+) MAP2K7
- MAP2K7 activates or gives rise to (+) MAPK9
- MAPK9 activates or gives rise to (+) ATF2; CTNNB1
- CTNNB1 activates or gives rise to (+) CTNNB1
- CTNNB1 promotes (+) positive regulation of Wnt receptor signaling pathway (process)
- p47 Phox/p67 Phox/cytochrome b-245 is a complex of p47 Phox/p67 Phox, cytochrome b-245
- p47 Phox/p67 Phox/cytochrome b-245/RAC1/GTP is a complex of PAK1, p47 Phox/p67 Phox/cytochrome b-245
- p47 Phox/p67 Phox/cytochrome b-245/RAC1/GTP promotes (+) positive regulation of NAD(P)H oxidase activity (process)
- p130 Cas/Crk is a complex of PAK1, CRK, p130 Cas
- p130 Cas/Crk activates or gives rise to (+) MAP2K4
- MAP2K4 activates or gives rise to (+) MAPK8
- MAPK8 activates or gives rise to (+) ATF2; JUN

Genes (33): ABI2, ARHGAP5, ARHGDIA, ATF2, BAIAP2, CFL1, CRK, CTNNA1, CTNNB1, IQGAP1, IQGAP3, JUN, LIMK1, MAP2K4, MAP2K7, MAP3K1, MAP3K11, MAPK14, MAPK8, MAPK9, NOX1, NOXA1, NOXO1, PAK1, PAK2, PIP5K1A, PIP5K1B, PIP5K1C, PLCB2, RAC1, RACGAP1, STAT3, STAT5A

Pathway: RAC1 signaling pathway